# Biotinidase (gene BTD, UniProt P43251, HMDBP00546, locus 3p25); also called Biotinase

Organism: Homo sapiens
Type: enzyme
EC: 3.5.1.12
Location: Secreted; extracellular space
General function: Involved in hydrolase activity, acting on carbon-nitrogen (but not peptide) bonds, in linear amides
Specific function: Catalytic release of biotin from biocytin, the product of biotin-dependent carboxylases degradation.
Domains: CN_hydrolase (PF00795)

## Reactions
reaction R01077 (experimental data)

## Pathways
Biotin Metabolism (SMP00066); Biotin metabolism (map00780); Biotinidase Deficiency (SMP00174); Multiple carboxylase deficiency, neonatal or early onset form (SMP00564); Vitamin digestion and absorption (map04977)

## Associated metabolites
Biotin; Biotin amide; L-Lysine; Biocytin; Ammonia; Water

## Gene Ontology
Biological process: central nervous system development; epidermis development; nitrogen compound metabolic process
Cellular component: perikaryon; nucleolus; apical part of cell; extracellular space
Function: catalytic activity; hydrolase activity, acting on carbon-nitrogen (but not peptide) bonds, in linear amides; hydrolase activity, acting on carbon-nitrogen (but not peptide) bonds; hydrolase activity
Molecular function: biotinidase activity; biotin carboxylase activity
Process: nitrogen compound metabolic process; metabolic process

## References
PMID 19159218, PMID 14702039, PMID 15489334, PMID 16335952, PMID 16641997, PMID 7509806, PMID 9530634, PMID 9099842, PMID 9654207, PMID 10206677